OptFlux repository model iJK849: threonine synthesis
Organism: an organism that the file does not name
2 reactions.

- plhomos + H2O -> thr + Phosphate in the mitochondrion. threonine synthase, no gene assigned.
- plhomos + H2O -> thr + Phosphate in the cytosol. threonine synthase, no gene assigned.